EC 2.3.2.28: L-allo-isoleucyltransferase (BRENDA)
Synonyms: CmaE

Protein:
- Pseudomonas syringae [Vaillancourt 2005]
- cmaE (Q87W57); Pseudomonas syringae pv. tomato, Pseudomonas syringae pv. tomato DC3000 [Strieter 2007]

Natural substrates and products:
- S-L-allo-isoleucyl-[CmaA-protein-T-domain]-4'-phosphopantetheinyl-L-allo-isoleucyl thioester + [CmaD -protein]-4'-phosphopantetheine -> [CmaA-protein-T-domain]-4'-phosphopantetheine + S-L-allo-isoleucyl-[CmaD-protein]-4'-phosphopantetheine (the enzyme is involved in the biosynthesis of the toxin coronatine by the bacterium Pseudomonas syringae. The toxin mimics the plant hormone jasmonic acid isoleucine and promotes opening of stomata for bacterial entry, bacterial growth in the apoplast, systemic susceptibility, and disease symptoms); Pseudomonas syringae pv. tomato, Pseudomonas syringae pv. tomato DC3000 [Strieter 2007]

Substrates and products:
- CmaD can be loaded with other amino acids, for example, L-Leu and L-Thr, by the action of heterologous donor T domains containing alternative aminoacyl groups. Additionally, CmaE is able to accept L-Phe as a substrate when presented on CmaD and is able to load this aminoacyl moiety onto heterologous T domains; Pseudomonas syringae pv. tomato, Pseudomonas syringae pv. tomato DC3000 [Strieter 2007]
- L-valyl-[CmaA-protein-T-domain]-4'-phosphopantetheine + [CmaD-protein]-4'-phosphopantetheine <=> [CmaA-protein-T-domain]-4'-phosphopantetheine + L-valyl-[CmaD-protein]-4'-phosphopantetheine (the aminoacyl group becomes covalently attached to the active site Cys of CmaE and can then be transferred out to the holo pantetheinylated form of CmaD. CmaE catalyzes the reverse reaction, in which the aminoacyl group is transferred from CmaD back to CmaA); Pseudomonas syringae pv. tomato, Pseudomonas syringae pv. tomato DC3000 [Strieter 2007]
- S-L-allo-isoleucyl-[CmaA-protein-T-domain]-4'-phosphopantetheine + [CmaD-protein]-4'-phosphopantetheine <=> [CmaA-protein-T-domain]-4'-phosphopantetheine + S-L-allo-isoleucyl-[CmaD-protein]-4'-phosphopantetheine (the aminoacyl group becomes covalently attached to the active site Cys of CmaE and can then be transferred out to the holo pantetheinylated form of CmaD. CmaE catalyzes the reverse reaction, in which the aminoacyl group is transferred from CmaD back to CmaA); Pseudomonas syringae pv. tomato, Pseudomonas syringae pv. tomato DC3000 [Strieter 2007]

Function:
- physiological function (the enzyme is involved in the biosynthesis of coronatine); Pseudomonas syringae [Vaillancourt 2005]
- physiological function (the enzyme is involved in the biosynthesis of the toxin coronatine by the bacterium Pseudomonas syringae. The toxin mimics the plant hormone jasmonic acid isoleucine and promotes opening of stomata for bacterial entry, bacterial growth in the apoplast, systemic susceptibility, and disease symptoms); Pseudomonas syringae pv. tomato [Strieter 2007]

Variants:
- C105A (inactive mutant enzyme); Pseudomonas syringae pv. tomato [Strieter 2007]

pH optimum:
- 7.5 (assay at); Pseudomonas syringae pv. tomato [Strieter 2007]

Temperature optimum:
- 24 °C (assay at); Pseudomonas syringae pv. tomato [Strieter 2007]

Cloning:
- expression in Escherichia coli; Pseudomonas syringae [Vaillancourt 2005]

Purification:
- recombinant His-tagged enzyme; Pseudomonas syringae [Vaillancourt 2005]

Names used:
- CmaE; Pseudomonas syringae pv. tomato, Pseudomonas syringae [Strieter 2007, Vaillancourt 2005]

References:
[Strieter 2007] Strieter, E.R.; Vaillancourt, F.H.; Walsh, C.T. CmaE: a transferase shuttling aminoacyl groups between carrier protein domains in the coronamic acid biosynthetic pathway (2007), Biochemistry, 46, 7549-7557.
[Vaillancourt 2005] Vaillancourt, F.H.; Yeh, E.; Vosburg, D.A.; O'Connor, S.E.; Walsh, C.T. Cryptic chlorination by a non-haem iron enzyme during cyclopropyl amino acid biosynthesis (2005), Nature, 436, 1191-1194.